D-gluconate:NADP+ 2-oxidoreductase
KEGG reaction R01739

## Equation
D-Gluconic acid + NADP+ <=> 2-Keto-D-gluconic acid + NADPH + H+

## Compounds
NADPH (C00005, C21H30N7O17P3)
NADP+ (C00006, C21H29N7O17P3)
H+ (C00080, H)
D-Gluconic acid (C00257, C6H12O7)
2-Keto-D-gluconic acid (C06473, C6H10O7)

## Substrate-product pairs
NADPH / NADP+ (RC00001)
D-Gluconic acid / 2-Keto-D-gluconic acid (RC00084)

## Pathways
Pentose phosphate pathway (map00030)
Metabolic pathways (map01100)
Microbial metabolism in diverse environments (map01120)

## Enzymes
gluconate 2-dehydrogenase (EC 1.1.1.215)

## Orthologs
glyoxylate/hydroxypyruvate/2-ketogluconate reductase (ghrB, K00090): E. coli ghrB
2-ketogluconate reductase (K22229)

## Cross-references
RHEA: 16656
